Reaction class: C1a-C1b:*-C6a:C2b-C2b
KEGG reaction class RC00832 (atom-type changes at the reaction centre, the different atoms and the matched atoms)

## Substrate-product pairs
- Crotonoyl-CoA / Glutaconyl-1-CoA

## Reactions
- Glutaconyl-1-CoA <=> Crotonoyl-CoA + CO2 (R03028)

## Pathways
- Benzoate degradation (rn00362)
- Butanoate metabolism (rn00650)
- Metabolic pathways (rn01100)
- Microbial metabolism in diverse environments (rn01120)

## Orthologs
- glutaconyl-CoA decarboxylase subunit alpha [EC:7.2.4.5] (K01615)
- carboxybiotin decarboxylase [EC:7.2.4.1] (K20509)
- glutaconyl-CoA/methylmalonyl-CoA decarboxylase subunit gamma (K23351)
- glutaconyl-CoA/methylmalonyl-CoA decarboxylase subunit delta (K23352)
